Automatic matches of the figure's words to Homo sapiens gene names (unchecked): APC, TNF, IL32, MADCAM1, IL33

Caption: Mechanisms of action of selected immunomodulatory agents targeting key pathogenic pathways in acute and chronic GVHD, including costimulatory blockade, cytokine signaling inhibition, and T-cell trafficking modulation. Interleukin-6 (IL-6), interleukin-1 (IL-1), interleukin-32 (IL-32), interleukin-2 (IL-2), tumor necrosis factor (TNF), Rho−associated coiled−coil containing protein kinase 2 (ROCK2), colony-stimulating factor-1 receptor (CSF-1R), glucagon-like peptide-2 (GLP-2), soluble suppression of tumorigenicity 2/interleukin 33 pathway (sST2/Il-33). Figure created with BioRender.com
Paper: Biochemical markers and emerging therapies for intestinal manifestation of graft-versus-host disease. Katarzyna Wiejak, et al. Front Immunol. 2025;16(NA). PMC12497622, F1
Pathway figure: Action of selected immunomodulatory agents targeting key pathogenic pathways in acute and chronic GVHD, including costimulatory blockade, cytokine signaling inhibition, and T-cell trafficking modulation
